Nicotinamide/nicotinic acid mononucleotide adenylyltransferase 

Organism: Homo sapiens

Reactions catalysed
Nicotinic acid mononucleotide + Adenosine triphosphate => Phosphate  + NAD

Subunits
Nicotinamide mononucleotide adenylyltransferase 1 (NMNAT1, UniProt Q9HAN9), EC 2.7.7.1; 2.7.7.18. Catalyzes the formation of NAD(+) from nicotinamide mononucleotide (NMN) and ATP. Can also use the deamidated form; nicotinic acid mononucleotide (NaMN) as substrate with the same efficiency. Can use triazofurin monophosphate (TrMP) as substrate. Also catalyzes the reverse reaction, i.e. the pyrophosphorolytic cleavage of NAD(+). For the pyrophosphorolytic activity, prefers NAD(+) and NAAD as substrates and degrades NADH, nicotinic acid adenine dinucleotide phosphate (NHD) and nicotinamide guanine dinucleotide (NGD) less effectively. Fails to cleave phosphorylated dinucleotides NADP(+), NADPH and NAADP(+). Protects against axonal degeneration following mechanical or toxic insults.
Nicotinamide mononucleotide adenylyltransferase 2 (NMNAT2, UniProt Q9BZQ4), EC 2.7.7.1; 2.7.7.18. Catalyzes the formation of NAD(+) from nicotinamide mononucleotide (NMN) and ATP. Can also use the deamidated form; nicotinic acid mononucleotide (NaMN) as substrate but with a lower efficiency. Cannot use triazofurin monophosphate (TrMP) as substrate. Also catalyzes the reverse reaction, i.e. the pyrophosphorolytic cleavage of NAD(+). For the pyrophosphorolytic activity prefers NAD(+), NADH and NAAD as substrates and degrades nicotinic acid adenine dinucleotide phosphate (NHD) less effectively. Fails to cleave phosphorylated dinucleotides NADP(+), NADPH and NAADP(+).
Nicotinamide mononucleotide adenylyltransferase 3 (NMNAT3, UniProt Q96T66), EC 2.7.7.18; 2.7.7.1. Catalyzes the formation of NAD(+) from nicotinamide mononucleotide (NMN) and ATP. Can also use the deamidated form; nicotinic acid mononucleotide (NaMN) as substrate with the same efficiency. Can use triazofurin monophosphate (TrMP) as substrate. Can also use GTP and ITP as nucleotide donors. Also catalyzes the reverse reaction, i.e. the pyrophosphorolytic cleavage of NAD(+). For the pyrophosphorolytic activity, can use NAD (+), NADH, NAAD, nicotinic acid adenine dinucleotide phosphate (NHD), nicotinamide guanine dinucleotide (NGD) as substrates. Fails to cleave phosphorylated dinucleotides NADP(+), NADPH and NAADP(+). Protects against axonal degeneration following injury.